Candidate Homo sapiens genes, from OCR of the figure and alias matching: IGF1, IGF2, PTEN, IRS1, GRB2, TSC2, TSC1, BAD, ELL, MTOR

Caption: Insulin-like growth factor 1 receptor (IGF-1R) signaling pathway. Binding of IGF-1 or IGF-2 or insulin to the IGF-1R α-subunit leads to autophosphorylation of β-subunit residues, which then act as docking site to insulin receptor substrates (IRS-1 to 4). IRS-1 recruits the p85 regulatory subunit of phosphatidylinositol 3-kinase (PI3K) which activates the p110 catalytic subunit, then resulting in the formation of phosphatidylinositol 3,4 phosphate (PIP2) and phosphatidylinositol 3,4,5 phosphate (PIP3). PIP3 activates Akt. Activated Akt has many substrates; in one pathway Akt inhibits apoptosis by inactivating BCL-2 antagonist of cell death (BAD), and in the second pathway Akt regulates protein synthesis by phosphorylating tuberous sclerosis complex (TSC1/2). This phosphorylation removes the inhibition of TSC1/2 from mammalian target of rapamycin (mTOR). mTOR activates the ribosomal S6 kinase (S6K) and eukaryotic initiation factor 4E-binding protein-1 (4E-BP-1), leading to protein synthesis. In the absence of cellular nutrients, AMPK can inhibit protein synthesis through mTOR inhibition, both directly and by activating the TSC1/2 complex. The tumor suppressor phosphates and tensin homolog deleted on chromosome 10 (PTEN) inhibits PI3K. The mitogen-activated protein kinase (MAPK) pathway can also be activated by IGF-1R activation. In this pathway IGF-1R activates the adaptor proteins, She and Grb2, leading to activation of Ras, Raf, MEK1/2, and ERK1/2, which results in cell proliferation.
Paper: The Role of Insulin and Insulin-like Growth Factors in the Increased Risk of Cancer in Diabetes. Derek LeRoith, et al. Rambam Maimonides Med J. 2011 Apr;2(2):e0043. PMC3678929, Figure 2
Pathway figure: Insulin-like growth factor 1 receptor (IGF-1R) signaling pathway
